Text mining of the figure suggests these Homo sapiens genes: VEGFD, PRKAR2B, STAT5A, VEGFB, STAT5B, GATA2, PRKAR2A, KDR, PRKACB, PGF, ADGRG6, PRKAR1A, PRKACG, PRKAR1B, VEGFC, VEGFA, PRKACA

Caption: Diagram of putative mechanisms of GPR126 function in endothelial cells. GPR126 stimulates STAT5 and GATA2 transcriptional activities through cAMP-activated PKA-CREB pathway. The activated STAT5 and GATA2 independently bind to the VEGFR2 promoter and activate its expression. Up-regulation of VEGFR2 protein levels amplifies downstream angiogenic cascades, such as activation of FAK and ERK. Thus, GPR126 promotes VEGF signaling and angiogenesis by modulating VEGFR2 expression through STAT5 and GATA2 in endothelial cells.
Paper: GPR126 Protein Regulates Developmental and Pathological Angiogenesis through Modulation of VEGFR2 Receptor Signaling. Hengxiang Cui, et al. J Biol Chem. 2014 Dec 12;289(50):34871-34885. PMC4263886, FIGURE 8
Pathway figure: Diagram of putative mechanisms of GPR126 function in endothelial cells
